Tirofiban Action (PW122410)

Organism: Homo sapiens
Category: Drug Action

Description:
Tirofiban is a platelet aggregation inhibitor drug sold under the name Aggrastat. It is specifically a small molecule that inhibits the glycoprotein IIb/IIIa receptor of platelets. It is administered intravenously, and can act to decrease platelet aggregation by over 90% after the infusion, and can help prevent aggregation for up to two days after administration. In the vein, tirofiban causes a conformational change in the integrins on the surface of activated platelets. This prevents the binding of fibrinogen to these integrins, which in turn prevents the platelets from being held together by these fibrinogen fibres. The conformational change also prevents the binding of von Willebrand factor to the platelets, which also prevents aggregation and adhesion.

Proteins:
Fibrinogen alpha chain (FGA, P02671); Fibrinogen beta chain (FGB, P02675); Fibrinogen gamma chain (FGG, P02679); Integrin alpha-IIb (ITGA2B, P08514); Integrin beta-3 (ITGB3, P05106)

Compounds and other labels in the diagram:
Tirofiban

References:
PMID 11076818, PMID 11342206, PMID 11565896, PMID 11929319, PMID 12057986, PMID 20210689